Review of Twenty Years of Research on the Regulation of Signaling Pathways by Natural Products in Breast Cancer
A Review of Twenty Years of Research on the Regulation of Signaling Pathways by Natural Products in Breast Cancer. Muhammad Naeem, et al. Molecules. 2022 Jun;27(11):3412. PMC9182524, F6

Natural products regulate the modulation of the Notch signaling pathway in BC. The Notch receptor is cleaved by Notch ligands, including Jagged-1. ADAM-10 initially cleaves the Notch extracellular domain; the gamma–secretase complex then cleaves the Notch intracellular domain (NICD). NICD moves into the nucleus and initiates transcription. MAML: mastermind-like protein; EGCG: epigallocatechin-3-gallate; RBP-Jκ: recombinant signal binding protein for immunoglobulin kappa J region; DATS: diallyl trisulfide; ADAM-10: a disintegrin and metalloproteinase domain-containing protein 10; NICD: Notch receptor intracellular domain. This figure is reproduced from Kiesel et al. [] (Creative Commons Attribution License (CC BY 4.0)).

Candidate Homo sapiens genes, from OCR of the figure and alias matching: NOTCH1, ADAM10, NANOG, SOX9, HEY, CCND1
